# MAPK8IP1
Type: protein
Organism: Homo sapiens
Identifier: Q9UQF2
Protein name: C-Jun-amino-terminal kinase-interacting protein 1

Curated causal relations that act on it:
- INPPL1 (Phosphatidylinositol 3,4,5-trisphosphate 5-phosphatase 2) up-regulates MAPK8IP1 (indirect).
  Evidence (PMID 18486448; Homo sapiens): Ship2 positively modulated the mlk3/jip1-mediated jnk1 activation
- DUSP16 (Dual specificity protein phosphatase 16) up-regulates MAPK8IP1 by binding.
  Evidence (PMID 12524447; Homo sapiens, neuron): Here we report that jip-1 also binds the dual-specificity phosphatases mkp7 and m3/6 via a region independent of its jnk binding domain. when mkp7 is bound to jip-1 it reduces jnk activation leading to reduced phosphorylation of the jnk target c-jun
- MAPK8IP2 (C-Jun-amino-terminal kinase-interacting protein 2) up-regulates MAPK8IP1 by binding.
  Evidence (PMID 10490659; Homo sapiens): Deletion analysis demonstrated that the cooh-terminal regions of jip1 and jip2 were sufficient for the formation of hetero-oligomeric complexes
- SH3RF1 (E3 ubiquitin-protein ligase SH3RF1) up-regulates MAPK8IP1 by binding.
  Evidence (PMID 16571722; Homo sapiens): We find that posh and jips directly associate with one another to form a multiprotein complex, pjac (posh-jip apoptotic complex), that includes all of the known kinase components of the pathway. Our observations indicate that this complex is required for jnk activation and cell death in response to apoptotic stimuli.
- MAPK8 (Mitogen-activated protein kinase 8) up-regulates the activity of MAPK8IP1 by phosphorylation at Thr103 (LIDATGDtPGAEDDE).
  Evidence (PMID 12756254; Chlorocebus aethiops, COS-7 cell): After mapping JNK-dependent JIP1 phosphorylation sites and testing their functional significance, it was observed that phosphorylation by JNK of JIP1 on Thr-103 and not other phosphorylated JIP1 residues is necessary for the regulation of DLK association with JIP1, DLK activation, and subsequent module activation. The data presented corroborates our previous observations using endogenous proteins, demonstrates that JNK binding to JIP1 is necessary for module activation, and shows that activation of JIP1-JNK module dynamics requires phosphorylation of JIP1 on Thr-103 by JNK. and Thr-205 are phosphorylated directly by JNK after JNK binds to JIP1.
- MAPK9 (Mitogen-activated protein kinase 9) up-regulates the activity of MAPK8IP1 by phosphorylation at Thr103 (LIDATGDtPGAEDDE).
  Evidence (PMID 12756254; Homo sapiens, COS-7 cell): Recruitment of jnk to jip1 and jnk-dependent jip1 phosphorylation regulates jnk module dynamics and activation it was observed that phosphorylation by jnk of jip1 on thr-103 and not other phosphorylated jip1 residues is necessary for the regulation of dlk association with jip1, dlk activation, and subsequent module activation.
- MAPK8 (Mitogen-activated protein kinase 8) acts, with unknown effect, on MAPK8IP1 by phosphorylation at Ser29 (FLGLHIAsPPNFRLT), Thr205 (PLKTGEQtPPHEHIC), Ser197 (DRVSRSSsPLKTGEQ), Ser15 (GLGGGAAsPPAASPF), Ser421 (DNCASVSsPYESAIG).
  Evidence (PMID 12756254; Chlorocebus aethiops, COS-7 cell): After mapping JNK-dependent JIP1 phosphorylation sites and testing their functional significance, it was observed that phosphorylation by JNK of JIP1 on Thr-103 and not other phosphorylated JIP1 residues is necessary for the regulation of DLK association with JIP1, DLK activation, and subsequent module activation. The data presented corroborates our previous observations using endogenous proteins, demonstrates that JNK binding to JIP1 is necessary for module activation, and shows that activation of JIP1-JNK module dynamics requires phosphorylation of JIP1 on Thr-103 by JNK. and Thr-205 are phosphorylated directly by JNK after JNK binds to JIP1.